SNHG14 (Homo sapiens): relations recorded in Comparative Toxicogenomics Database
Gene-to-gene relations here were derived automatically, often by joining two papers through a shared chemical. They need not mean that one gene acts on the other.

SNHG14 controls expression of IL1B [PMID 34529319]; IL6 [PMID 34529319]; TNF [PMID 34529319].
SNHG14 is affected by Lactic Acid [PMID 30851411]; lipopolysaccharide [PMID 34529319]; mercury dibromide [PMID 26272509]; methylmercury chloride [PMID 28001369]; phenylmercury acetate [PMID 26272509]; sodium arsenite [PMID 29301061, 34032870]; trichostatin A [PMID 26272509]; tris(2-butoxyethyl) phosphate [PMID 29024780]; valproic acid [PMID 26272509, 28001369].